L-threonine biosynthesis in Nitratiruptor sp. (strain SB155-2)

Class: Amino-acid biosynthesis

Sub-pathway: L-threonine from L-aspartate
Step 4 of 5: Homoserine kinase, gene thrB (NIS_0420), UniProt A6Q225, EC 2.7.1.39
  L-homoserine + ATP = O-phospho-L-homoserine + ADP + H(+) [RHEA:13985]
  Location: Cytoplasm
  Evidence for the pathway: by sequence model
